Cell division protein FtsB (ftsB, b2748, UniProt P0A6S5)

Organism: Escherichia coli K-12 MG1655
General function: FtsZ-dependent cytokinesis
Specific function: Essential cell division protein. May link together the upstream cell division proteins, which are predominantly cytoplasmic, with the downstream cell division proteins, which are predominantly periplasmic.

Gene Ontology
Function: cell division; cell division site; cell septum; FtsZ-dependent cytokinesis; identical protein binding; integral component of plasma membrane